SB-415286
Type: synthetic organic

Targets:
glycogen synthase kinase 3 alpha [GSK3A] (inhibitor, inhibition; pIC50 7.4; human; PMID 11033082)
glycogen synthase kinase 3 beta [GSK3B] (inhibitor, inhibition; pIC50 7.4; human; PMID 11033082)